Neurocircuitry and mechanisms that contribute to stress-triggered cocaine seeking
Neurochemical Mechanisms and Neurocircuitry Underlying the Contribution of Stress to Cocaine Seeking. Aaron Caccamise, et al. J Neurochem. ;157(5):1697-1713. PMC8941950, F1

1) Ascending noradrenergic projections from neurons that comprise the A1 and A2 cell groups in the lateral tegmentum release norepinephrine (NE) into regions within the extended amygdala, including the bed nucleus of the stria terminalis (BNST). In the BNST, NE activates beta-2 adrenergic receptors (β2AR) which, via a CRF-dependent mechanism (not depicted), promote stimulation of a pathway that co-releases CRF into the ventral tegmental area (VTA). 2) In the VTA, CRF binds to CRF-R1 receptors to promote the activation of dopaminergic neurons that project to the prelimbic region of the prefrontal cortex (PFC). 3) Dopamine released into the prelimbic PFC activates D1 dopamine receptors (D1R) to increase the excitability of pyramidal neuron outputs. 4) Activation of pyramidal neurons that innervate the nucleus accumbens (NAc) core releases glutamate (Glu) to stimulate medium spiny neuron projections to the ventral pallidum that mediate drug seeking.
